Complex: Nitrate reductase Z complex
Organism: Escherichia coli K-12
Complex Portal accession: CPX-5581

Constitutively expressed nitrate reductase complex, which constitutes only 2% of total nitrate reductase activity when Nitrate reductase A (CPX-1974) is fully induced. Involved in electron transport during anaerobic respiration: electrons are passed from the formate dehydrogenase-N (Fdh-N) complex (CPX-1975) to the nitrate reductase complex via a quinone-quinol redox reaction. Within Nitrate reductase Z, the distal heme molecule of NarV receives electrons from quinol (hydroquinone), passes them on to the proximal heme which passes it down a Fe-S cluster chain to the molybdopterin cofactor Mo-bisMGD where nitrate is reduced to nitrite.

Gene Ontology: nitrate reductase complex (GO:0009325); membrane (GO:0016020); anaerobic electron transport chain (GO:0019645); nitrate metabolic process (GO:0042126); ubiquinone binding (GO:0048039); nitrate reductase activity Molecular Function (GO:0008940)

Components:
1. tri-mu-sulfido-mu3-sulfido-triiron (CHEBI:21137), 1 copy
2. heme (CHEBI:30413), 2 copies
3. tetra-mu3-sulfido-tetrairon (CHEBI:49883), 4 copies
4. Mo(=O)-bis(molybdopterin guanine dinucleotide)(4-) (CHEBI:60539), 1 copy
5. narV (Respiratory nitrate reductase 2 gamma chain, UniProt P0AF32)
6. narY (Respiratory nitrate reductase 2 beta chain, UniProt P19318), 1 copy
7. narZ (Respiratory nitrate reductase 2 alpha chain, UniProt P19319)

EC: 1.7.5.1
Rhea reactions: RHEA:56144
Evidence: biological system reconstruction evidence based on inference from background scientific knowledge used in manual assertion (ECO:0005547)
References: PMID 2139607, PMID 7747940